Data on one enzyme class from the literature (BRENDA)

Natural substrates and products:
- fumonisin B1 + H2O -> aminopentol + propane-1,2,3-tricarboxylate (i.e. 2-[2-[19-amino-6-(3-carboxy-5-hydroxy-5-oxopentanoyl)oxy-11,16,18-trihydroxy-5,9-dimethylicosan-7-yl]oxy-2-oxoethyl]butanedioic acid. The enzyme is involved in degradation of fumonisin B1; product: aminopentol i.e. (2S,3S,5R,10S,12R,14R,15S,16S)-2-amino-12,16-dimethylicosane-3,5,10,14,15-pentol); Sphingopyxis macrogoltabida [Heinl 2010]

Substrates and products:
- fumonisin B1 + 2 H2O -> aminopentol + 2 propane-1,2,3-tricarboxylate; Sphingopyxis sp. MTA 144, Sphingopyxis sp. MTA144 [Grenier 2017, Masching 2016]
- fumonisin B1 + H2O -> aminopentol + propane-1,2,3-tricarboxylate (i.e. 2-[2-[19-amino-6-(3-carboxy-5-hydroxy-5-oxopentanoyl)oxy-11,16,18-trihydroxy-5,9-dimethylicosan-7-yl]oxy-2-oxoethyl]butanedioic acid; product: aminopentol i.e. (2S,3S,5R,10S,12R,14R,15S,16S)-2-amino-12,16-dimethylicosane-3,5,10,14,15-pentol); Sphingopyxis macrogoltabida [Heinl 2010]

Subunits:
- x * 52400, calculated from sequence; Sphingopyxis macrogoltabida [Heinl 2010]

Molecular weight:
- 52400 Da (x * 52400, calculated from sequence); Sphingopyxis macrogoltabida [Heinl 2010]

pH optimum:
- 8 (assay at); Sphingopyxis macrogoltabida, Sphingopyxis sp. [Heinl 2010, Grenier 2013]

Temperature optimum:
- 25 °C (assay at); Sphingopyxis macrogoltabida [Heinl 2010]
- 30 °C (assay at); Sphingopyxis sp. [Grenier 2013]

Cloning:
- expressed in Pichia pastoris; Sphingopyxis sp. [Grenier 2013]
- expression in Pichia pastoris; Sphingopyxis macrogoltabida [Heinl 2010]
- expression of the fumD gene in Pichia pastoris; Sphingopyxis sp. MTA144 [Schwartz-Zimmermann 2018]
- expression of the gene fumD in Pichia pastoris; Sphingopyxis sp. MTA144 [Masching 2016]

Application:
- food industry (enzymatic detoxification of fumonisins in animal feed and potentially also in foodstuffs intended for human consumption, improvement of food and feed safety); Sphingopyxis macrogoltabida [Heinl 2010]
- food industry (feed additive combining two specific biotransformation processes is able to partially or totally neutralize the toxic effects induced by deoxynivalenol and fumonsins); Sphingopyxis sp. [Grenier 2013]
- livestock farming (fumonisins are among the most frequently detected mycotoxins in feedstuffs and finished feed. The use of FUMzyme as a feed additive is a promising approach. The enzyme hydrolyzes fumonisins in the gastrointestinal tract of chickens, and therefore reduces the exposure to the toxin in both systemic and intestinal tissues); Sphingopyxis sp. MTA 144 [Grenier 2017]
- livestock farming (suitability of the fumonisin esterase FumD as a feed additive (FUMzyme) for the prevention of fumonisin toxicity in pigs. 15 U FUMzyme per kg feed are the minimum effective concentration for detoxification for a fumonisin contamination below the EU guidance value of 5 mg/kg. Of the tested biomarkers for fumonisins, the Sa/So ratio in serum seems best suited for investigation of a fumonisin detoxification feed additive); Sphingopyxis sp. MTA144 [Schwartz-Zimmermann 2018]
- livestock farming the mycotoxin fumonisin B1 is a frequent contaminant of feed and causes various adverse health effects in domestic animals. Addition of FUMzyme results in significantly decreased levels of fumonisin B1 in excreta of turkeys and pigs. Carboxylesterase FumD represents an effective strategy to detoxify FB1 in the digestive tract of turkeys and pigs; Sphingopyxis sp. MTA144 [Masching 2016]

Enzyme: EC 3.1.1.87: fumonisin B1 esterase.
Protein:
- Sphingopyxis sp., Sphingopyxis sp. MTA 144, Sphingopyxis sp. MTA144 [Grenier 2013, Grenier 2017, Masching 2016, Schwartz-Zimmermann 2018]
- fumD (D2D3B6); Sphingopyxis macrogoltabida [Heinl 2010]
Names used:
- FumD; Sphingopyxis macrogoltabida, Sphingopyxis sp., Sphingopyxis sp. MTA 144, Sphingopyxis sp. MTA144 [Heinl 2010, Grenier 2013, Grenier 2017, Masching 2016, Schwartz-Zimmermann 2018]
- fumonisin esterase; Sphingopyxis sp. MTA 144, Sphingopyxis sp. MTA144 [Grenier 2017, Schwartz-Zimmermann 2018]
- FUMzyme; Sphingopyxis sp. MTA 144, Sphingopyxis sp. MTA144 [Grenier 2017, Schwartz-Zimmermann 2018]

References:
[Heinl 2010] Heinl, S.; Hartinger, D.; Thamhesl, M.; Vekiru, E.; Krska, R.; Schatzmayr, G.; Moll, W.D. Grabherr, R.: Degradation of fumonisin B1 by the consecutive action of two bacterial enzymes (2010), J. Biotechnol., 145, 120-129.
[Grenier 2013] Grenier, B.; Bracarense, A.P.; Schwartz, H.E.; Lucioli, J.; Cossalter, A.M.; Moll, W.D.; Schatzmayr, G.; Oswald, I.P. Biotransformation approaches to alleviate the effects induced by fusarium mycotoxins in swine (2013), J. Agric. Food Chem., 61, 6711-6719.
[Grenier 2017] Grenier, B.; Schwartz-Zimmermann, H.E.; Gruber-Dorninger, C.; Dohnal, I.; Aleschko, M.; Schatzmayr, G.; Moll, W.D.; Applegate, T.J. Enzymatic hydrolysis of fumonisins in the gastrointestinal tract of broiler chickens (2017), Poult. Sci., 96, 4342-4351 .
[Masching 2016] Masching, S.; Naehrer, K.; Schwartz-Zimmermann, H.; Sarandan, M.; Schaumberger, S.; Dohnal, I.; Nagl, V.; Schatzmayr, D. Gastrointestinal degradation of fumonisin B1 by carboxylesterase FumD prevents fumonisin induced alteration of sphingolipid metabolism in Turkey and swine (2016), Toxins, 8, 84 .
[Schwartz-Zimmermann 2018] Schwartz-Zimmermann, H.; Hartinger, D.; Doupovec, B.; Gruber-Dorninger, C.; Aleschko, M.; Schaumberger, S.; Nagl, V.; Hahn, I.; Berthiller, F.; Schatzmayr, D.; Moll, W. Application of biomarker methods to investigate FUMzyme mediated gastrointestinal hydrolysis of fumonisins in pigs (2018), World Mycotoxin J., 11, 201-214 .